Organism: Acinetobacter baumannii (strain AB307-0294)

Sub-pathway: dUMP from dCTP (dUTP route)
Step 1 of 2: dCTP deaminase, gene dcd (ABBFA_002827), UniProt B7GZ86, EC 3.5.4.13
  dCTP + H2O + H(+) = dUTP + NH4(+) [RHEA:22680]
  Evidence for the pathway: by sequence model
Step 2 of 2: Deoxyuridine 5'-triphosphate nucleotidohydrolase, gene dut (ABBFA_002728), UniProt B7GYK9, EC 3.6.1.23
  dUTP + H2O = dUMP + diphosphate + H(+) [RHEA:10248]
  Cofactors: Mg(2+)
  Function: This enzyme is involved in nucleotide metabolism: it produces dUMP, the immediate precursor of thymidine nucleotides and it decreases the intracellular concentration of dUTP so that uracil cannot be incorporated into DNA.
  Evidence for the pathway: by sequence model

Pathway: dUMP biosynthesis (pyrimidine metabolism) in Acinetobacter baumannii (strain AB307-0294).
